POLR2A
Type: protein
Organism: Homo sapiens
Identifier: P24928
Protein name: DNA-directed RNA polymerase II subunit RPB1

Targets:
1. POLR2A is a component of RNA Polymerase II (complex). PMID 9852112
2. POLR2A up-regulates the activity of Integrator complex (complex) by relocalization. PMID 20457598